F5
Organism: Homo sapiens
Protein name: Coagulation factor V

Ligands in cell-cell communication lists:
1. F2 (Prothrombin): listed by NicheNet v2
2. PROC (Vitamin K-dependent protein C): listed by NicheNet v2
3. PROS1 (Vitamin K-dependent protein S): listed by NicheNet v2